Organism: Homo sapiens
Assembly: Heterotrimer

Components:
1. ATP1A1 (Sodium/potassium-transporting ATPase subunit alpha-1, UniProt P05023), 1 copy
2. ATP1B1 (Sodium/potassium-transporting ATPase subunit beta-1, UniProt P05026), 1 copy
3. FXYD2 (Sodium/potassium-transporting ATPase subunit gamma, UniProt P54710), 1 copy

Ligands: Mg2+ (CHEBI:18420); Rb+ (CHEBI:49847); K+ (CHEBI:29103); Na+ (CHEBI:29101); ATP (CHEBI:15422)
EC: 7.2.2.13
Rhea reactions: RHEA:18353
Reactome: R-HSA-936770
PDB structures: 7e1z, 7e20, 7e21
EMDB maps: EMD-30947, EMD-30949, EMD-30948
Evidence: physical interaction evidence used in manual assertion (ECO:0000353); intact:EBI-46435129
References: PMID 35803952, PMID 18075585, PMID 25772291, PMID 19542013, PMID 36926029, PMID 21228272

Complex: Sodium:potassium-exchanging ATPase complex, FXYD2 variant
Complex Portal accession: CPX-125
Also called: sodium:potassium ATPase alpha-beta-gamma complex; sodium:potassium pump; Na+/K+ ATPase alpha-beta-gamma complex; Na(+)/K(+)-ATPase pump; Na+/K+-exchanging ATPase complex; Na+/K+-ATPase pump; Na+/K+ pump; Na(+)/K(+) pump; Na(+)/K(+)-exchanging ATPase complex; sodium:potassium ATPase pump; Na(+)/K(+) ATPase alpha-beta-gamma complex

An ATPase-dependent transmembrane transport complex capable of generating electrochemical gradients by exchanging three intracellular sodium ions for two extracellular potassium ions during each cycle of ATP hydrolysis. Na+/K+ pumps can also generate an inward current of protons. Each transport cycle comprises a sequence of conformational transitions that permit extracellular K+ ions to access the binding sites in phosphorylated pumps and cytoplasmic Na+ ions to access the sites after dephosphorylation . Binding of the third Na+ ion triggers autophosphorylation, and binding of the second K+ ion prompts auto-dephosphorylation. This coupling of alternating ion access to ATP hydrolysis ensures forward, energetically uphill, progress of the Na+/K+ transport cycle. The larger pumped Na+ efflux than K+ influx constitutes outward current, a direction tending to make the membrane potential more negative. However, because each step in the cycle is reversible , if the normally transported intracellular Na+ and extracellular K+ are both scarce, the cycle can run backward, thus synthesizing ATP and generating inward, depolarizing current. Variants containing ATP1A1-ATP1B1 appear to be most widely expressed.

Properties: The alpha subunit contains the Na+, K+ and ATP binding sites. The beta subunit is required for routing of the alpha subunit to the plasma membrane and for occlusion of the K+ ions. The gamma subunit regulates the pumping activity in a tissue- and isoform-specific way. Occlusion of K+ is vital for the stability of the complex.

Gene Ontology: cellular sodium ion homeostasis (GO:0006883); sodium:potassium-exchanging ATPase complex (GO:0005890); sodium:potassium-exchanging ATPase activity (GO:0005391); ATP binding (GO:0005524); potassium ion binding (GO:0030955); sodium ion binding (GO:0031402); potassium ion import across plasma membrane (GO:1990573); sodium ion export from cell (GO:0036376); establishment or maintenance of transmembrane electrochemical gradient (GO:0010248); proton binding (GO:1901691); hydrogen ion transmembrane transport (GO:1902600); hydrogen ion transmembrane transporter activity (GO:0015078); cellular potassium ion homeostasis (GO:0030007)